EC 3.2.1.41: pullulanase (BRENDA) (part 5 of 6)
Reaction: (Glcalpha(1-4)Glcalpha(1-4)Glcalpha(1-6))n + H2O = alpha-D-glucopyranosyl-(1-4)-alpha-D-glucopyranosyl-(1-4)-alpha-D-glucopyranose + (Glcalpha(1-4)Glcalpha(1-4)Glcalpha(1-6))n-1

Protein in Thermoanaerobium sp.: studied in [Plant 1987]
Natural substrates and products in Thermoanaerobium sp.: amylopectin + H2O -> maltooligosaccharides + maltose (branched polysaccharides) [Plant 1987]; pullulan + H2O -> maltotriose + ? [Plant 1987]
Substrates and products in Thermoanaerobium sp.: amylopectin + H2O -> maltooligosaccharides + maltose [Plant 1987]; amylose + H2O -> maltooligosaccharides + maltose [Plant 1987]; maltotetraose + H2O -> maltose + glucose + maltotriose (slowly) [Plant 1987]; soluble starch -> maltotriose + maltose [Plant 1987]
Metals and ions in Thermoanaerobium sp.: Ca2+ [Plant 1987]; Sr2+ [Plant 1987]
kcat in Thermoanaerobium sp.: 4830 s-1 for pullulan [Plant 1987]
Specific activity in Thermoanaerobium sp.: 1352-1790 µmol/min/mg [Plant 1987]
Localisation in Thermoanaerobium sp.: extracellular [Plant 1987]
Molecular weight in Thermoanaerobium sp.: 120000 Da (gel filtration) [Plant 1987]
pH optimum in Thermoanaerobium sp.: 5.5 [Plant 1987]
pH range in Thermoanaerobium sp.: 4-7.5 [Plant 1987]
Thermal stability in Thermoanaerobium sp.: 80 °C (instable above) [Plant 1987]
Names used in Thermoanaerobium sp.: pullulanase type II (hydrolyzes (1-6)-alpha-D-glucosidic linkages in pullulan and (1-4)-alpha-linkages in other polysaccharides) [Plant 1987]

Protein in Anaerobranca gottschalkii: Q6QHE9 [Bertoldo 2004]
Substrates and products in Anaerobranca gottschalkii: 3 glycogen + H2O -> 4 maltotriose [Bertoldo 2004]; amylopectin + H2O -> maltotriose [Bertoldo 2004]; no substrate: amylose [Bertoldo 2004]; pullulan + H2O -> maltotriose + ? (product: final product) [Bertoldo 2004]; starch + H2O -> maltotriose + ? [Bertoldo 2004]
Inhibitors (-) in Anaerobranca gottschalkii: cyclodextrin [Bertoldo 2004]
Post-translational modification in Anaerobranca gottschalkii: proteolytic modification (protein contains a signal peptide) [Bertoldo 2004]
Variants in Anaerobranca gottschalkii: truncated form of enzyme, lacking first 252 amino acids, physicochemical properties almost identical to wild type enzyme [Bertoldo 2004]
Subunits in Anaerobranca gottschalkii: x * 96000, mature protein, deduced from gene sequence [Bertoldo 2004]
Molecular weight in Anaerobranca gottschalkii: 96000 Da (x * 96000, mature protein, deduced from gene sequence) [Bertoldo 2004]
pH optimum in Anaerobranca gottschalkii: 8 [Bertoldo 2004]
Temperature optimum in Anaerobranca gottschalkii: 70 °C [Bertoldo 2004]
Thermal stability in Anaerobranca gottschalkii: 70 °C (22h, 50% loss of activity) [Bertoldo 2004]
Purification in Anaerobranca gottschalkii: expressed in Escherichia coli [Bertoldo 2004]

Protein in Thermoanaerobacter acetoethylicus / Thermoanaerobacter brockii subsp. finnii / Thermoanaerobacterium thermosaccharolyticum: studied in [Koch 1987]
Natural substrates and products in Thermoanaerobacter acetoethylicus / Thermoanaerobacter brockii subsp. finnii / Thermoanaerobacterium thermosaccharolyticum: amylopectin + H2O -> maltooligosaccharides + maltose (branched polysaccharides) [Koch 1987]; pullulan + H2O -> maltotriose + ? [Koch 1987]
Substrates and products in Thermoanaerobacter acetoethylicus / Thermoanaerobacter brockii subsp. finnii / Thermoanaerobacterium thermosaccharolyticum: amylopectin + H2O -> maltooligosaccharides + maltose [Koch 1987]
Metals and ions in Thermoanaerobacter acetoethylicus / Thermoanaerobacter brockii subsp. finnii / Thermoanaerobacterium thermosaccharolyticum: Ca2+ [Koch 1987]
Inhibitors (-) in Thermoanaerobacter acetoethylicus / Thermoanaerobacter brockii subsp. finnii / Thermoanaerobacterium thermosaccharolyticum: Cu2+ [Koch 1987]; Cyclodextrins [Koch 1987]; EDTA [Koch 1987]; Zn2+ [Koch 1987]
Localisation in Thermoanaerobacter acetoethylicus / Thermoanaerobacter brockii subsp. finnii / Thermoanaerobacterium thermosaccharolyticum: extracellular [Koch 1987]
pH optimum in Thermoanaerobacter acetoethylicus / Thermoanaerobacter brockii subsp. finnii / Thermoanaerobacterium thermosaccharolyticum: 5-6 [Koch 1987]
pH range in Thermoanaerobacter acetoethylicus / Thermoanaerobacter brockii subsp. finnii / Thermoanaerobacterium thermosaccharolyticum: 8 (not active above) [Koch 1987]
Temperature optimum in Thermoanaerobacter acetoethylicus / Thermoanaerobacter brockii subsp. finnii / Thermoanaerobacterium thermosaccharolyticum: 90 °C [Koch 1987]
Names used in Thermoanaerobacter acetoethylicus / Thermoanaerobacter brockii subsp. finnii / Thermoanaerobacterium thermosaccharolyticum: pullulanase type II (hydrolyzes (1-6)-alpha-D-glucosidic linkages in pullulan and (1-4)-alpha-linkages in other polysaccharides) [Koch 1987]

Protein in Beta vulgaris: sugar beet [Masuda 1987]
Natural substrates and products in Beta vulgaris: amylopectin + H2O -> maltooligosaccharides + maltose (branched polysaccharides) [Masuda 1987]; pullulan + H2O -> maltotriose + ? [Masuda 1987]
Substrates and products in Beta vulgaris: amylopectin + H2O -> maltooligosaccharides + maltose [Masuda 1987]; glycogen beta-limit dextrin + H2O -> maltotriose + maltose + maltosetetraose [Masuda 1987]; soluble starch -> maltotriose + maltose [Masuda 1987]
Inhibitors (-) in Beta vulgaris: Cyclodextrins [Masuda 1987]
Molecular weight in Beta vulgaris: 67000 Da (gel filtration) [Masuda 1987]
pH optimum in Beta vulgaris: 5.6 [Masuda 1987]
Temperature optimum in Beta vulgaris: 40 °C [Masuda 1987]
Thermal stability in Beta vulgaris: 35 °C (instable above) [Masuda 1987]
Purification in Beta vulgaris: to homogeneity [Masuda 1987]
Names used in Beta vulgaris: pullulanase type II (hydrolyzes (1-6)-alpha-D-glucosidic linkages in pullulan and (1-4)-alpha-linkages in other polysaccharides) [Masuda 1987]

Protein in Bacteroides thetaiotaomicron: studied in [Smith 1989]
Natural substrates and products in Bacteroides thetaiotaomicron: amylopectin + H2O -> maltooligosaccharides + maltose (branched polysaccharides) [Smith 1989]; pullulan + H2O -> maltotriose + ? [Smith 1989]
Substrates and products in Bacteroides thetaiotaomicron: amylopectin + H2O -> maltooligosaccharides + maltose [Smith 1989]
Localisation in Bacteroides thetaiotaomicron: cytoplasm (80% soluble) [Smith 1989]; membrane (18% membrane associated) [Smith 1989]
Subunits in Bacteroides thetaiotaomicron: monomer (1 * 77000, gel electrophoresis) [Smith 1989]
Molecular weight in Bacteroides thetaiotaomicron: 77000 Da (gel filtration) [Smith 1989]
pH optimum in Bacteroides thetaiotaomicron: 6.5 [Smith 1989]
Cloning in Bacteroides thetaiotaomicron: expression in Escherichia coli [Smith 1989]
Purification in Bacteroides thetaiotaomicron: of the recombinant protein [Smith 1989]
Names used in Bacteroides thetaiotaomicron: pullulanase type II (hydrolyzes (1-6)-alpha-D-glucosidic linkages in pullulan and (1-4)-alpha-linkages in other polysaccharides) [Smith 1989]

Protein in Thermus aquaticus: studied in [Plant 1986]
Natural substrates and products in Thermus aquaticus: amylopectin + H2O -> maltooligosaccharides + maltose (branched polysaccharides) [Plant 1986]; pullulan + H2O -> maltotriose + ? [Plant 1986]
Substrates and products in Thermus aquaticus: amylopectin + H2O -> maltooligosaccharides + maltose [Plant 1986]
Metals and ions in Thermus aquaticus: Ca2+ [Plant 1986]
Inhibitors (-) in Thermus aquaticus: EDTA [Plant 1986]; Hg2+ [Plant 1986]; Mn2+ [Plant 1986]
Specific activity in Thermus aquaticus: 0.949 µmol/min/mg [Plant 1986]
Molecular weight in Thermus aquaticus: 80000-83000 Da (gel filtration, gel electrophoresis) [Plant 1986]
pH optimum in Thermus aquaticus: 6.5 [Plant 1986]
Names used in Thermus aquaticus: pullulanase type I (hydrolyzes (1-6)-alpha-D-glucosidic linkages in pullulan) [Plant 1986]

Protein in Nostoc punctiforme: studied in [Dumbrepatil 2010]
Natural substrates and products in Nostoc punctiforme: NPDE exhibits a unique catalytic preference for longer malto-oligosaccharides with more than 8 monomers, performing hydrolysis without the transgylcosylation or CD-hydrolyzing activities of other GH-13 enzymes [Dumbrepatil 2010]
Substrates and products in Nostoc punctiforme: NPDE hydrolyzes both alpha-1,4- and alpha-1,6-glucosidic linkages with a substrate specificity in descending order of pullulan, amylopectin, starch, amylose. NPDE has no specificity for alpha-, beta-, and gamma-cyclodextris, and hydrolyzes alpha-1,6-glucosidic linkages more rapidly than alpha-1,4-glucosidic linkages. NPDE hydrolyzes the alpha-1,6 glycosidic linkages of malto-oligosaccharides, molecular basis for the substrate specificity and the catalytic properties, overview [Dumbrepatil 2010]
Subunits in Nostoc punctiforme: dimer (active form) [Dumbrepatil 2010]; monomer (inactive form) [Dumbrepatil 2010]
Crystal structure in Nostoc punctiforme: purified recombinant enzyme, mixing of 0.0012 ml of 14 mg/ml protein in 50 mM Na-phosphate buffer, pH 7.5, with 0.0012 ml reservoir solution containing 20% w/v PEG 8000, 200 mM Tris-HCl buffer, pH 8.5, and 100 mM MgCl2, X-ray diffraction structure determination and analysis at 2.37 A resolution, molecular structure modelling [Dumbrepatil 2010]
Cloning in Nostoc punctiforme: expression of His-tagged NPDE in Escherichia coli strain MC1061 [Dumbrepatil 2010]
Purification in Nostoc punctiforme: recombinant His-tagged NPDE from Escherichia coli strain MC1061 by nickel affinity chromatography to homogeneity and over 96% purity [Dumbrepatil 2010]
Names used in Nostoc punctiforme: debranching enzyme [Dumbrepatil 2010]; the enzyme belongs to the glycosyl hydrolase 13 family, GH13 [Dumbrepatil 2010]; Nostoc punctiforme debranching enzyme [Dumbrepatil 2010]; NPDE [Dumbrepatil 2010]

Protein in Paenibacillus macerans: studied in [Adams 1977]
Natural substrates and products in Paenibacillus macerans: amylopectin + H2O -> maltooligosaccharides + maltose (branched polysaccharides) [Adams 1977]; pullulan + H2O -> maltotriose + ? [Adams 1977]
Substrates and products in Paenibacillus macerans: amylopectin + H2O -> maltooligosaccharides + maltose [Adams 1977]; amylopectin beta-limit dextrin + H2O -> maltotriose + maltose [Adams 1977]; glycogen + H2O -> maltooligosaccharides + maltose [Adams 1977]; glycogen beta-limit dextrin + H2O -> maltotriose + maltose + maltosetetraose [Adams 1977]
Localisation in Paenibacillus macerans: extracellular [Adams 1977]
Temperature optimum in Paenibacillus macerans: 55 °C (pullulan) [Adams 1977]
Thermal stability in Paenibacillus macerans: 50 °C (instable above) [Adams 1977]
Names used in Paenibacillus macerans: pullulanase type II (hydrolyzes (1-6)-alpha-D-glucosidic linkages in pullulan and (1-4)-alpha-linkages in other polysaccharides) [Adams 1977]

Protein in Fontibacillus sp. DSHK 107: studied in [Alagoez 2016]
Substrates and products in Fontibacillus sp. DSHK 107: pullulan + H2O -> ? [Alagoez 2016]
KM in Fontibacillus sp. DSHK 107: for pullulan (pH 5.0, 30°C, the apparent kcat/Km-values are 1.49, 1.54, and 0.59 mg/ml pullunan, respectively, for the soluble enzyme and pullulanase immobilized on Florisil and nano-silica) [Alagoez 2016]
Function in Fontibacillus sp. DSHK 107: pullulanase partially purified from Fontibacillus sp. is covalently immobilized on Florisil and nano-silica through both glutaraldehyde and (3-glycidyloxypropyl)trimethoxysilane spacer arms. The pullulanase immobilized on Florisil and nano-silica through glutaraldehyde spacer arm show 85% and 190% activity of its free form, respectively, whereas no activity is observed when it is immobilized on the same supports through (3-glycidyloxypropyl)trimethoxysilane spacer arm [Alagoez 2016]
pH optimum in Fontibacillus sp. DSHK 107: 5 (immobilized pullulanases on Florisil and nano-silica through glutaraldehyde spacer arm) [Alagoez 2016]; 6 (soluble enzyme) [Alagoez 2016]
Temperature optimum in Fontibacillus sp. DSHK 107: 35 °C (soluble enzyme and immobilized pullulanases on Florisil and nano-silica through glutaraldehyde spacer arm) [Alagoez 2016]
Thermal stability in Fontibacillus sp. DSHK 107: 35 °C (t1/2 of soluble enzyme: 8.9 min. Thermal stability of pullulanase immobilized on Florisil and nano-silica is enhanced 6.5- and 15.6fold) [Alagoez 2016]; 50 °C (t1/2 of soluble enzyme: 6.2 min. Thermal stability of pullulanase immobilized on Florisil and nano-silica is enhanced 6.6- and 16.0fold) [Alagoez 2016]
Stability in Fontibacillus sp. DSHK 107: the pullulanases immobilized on Florisil and nano-silica protected 71% and 90% of their initial activities after 10 reuses [Alagoez 2016]
Purification in Fontibacillus sp. DSHK 107: partial [Alagoez 2016]

Protein in Lactococcus lactis: studied in [Wasko 2011]
Substrates and products in Lactococcus lactis: amylose + H2O -> maltose + maltotriose [Wasko 2011]; pullulan + H2O -> maltotriose + ? (specific for pullulan 1,6-glycosidic linkages) [Wasko 2011]; starch + H2O -> maltose + maltotriose [Wasko 2011]
Metals and ions in Lactococcus lactis: Co2+ (activation) [Wasko 2011]
Inhibitors (-) in Lactococcus lactis: Hg2+ (complete inactivation) [Wasko 2011]
Source tissue in Lactococcus lactis: culture supernatant [Wasko 2011]
Subunits in Lactococcus lactis: x * 73900, SDS-PAGE [Wasko 2011]
Molecular weight in Lactococcus lactis: 73900 Da (x * 73900, SDS-PAGE) [Wasko 2011]
Purification in Lactococcus lactis: from cell-free culture supernatant [Wasko 2011]

Protein in Pyrobaculum calidifontis: Pcal_1616 (A3MWL6) [Habib-ur-Rehma 2018]
Substrates and products in Pyrobaculum calidifontis: amylopectin + H2O -> maltohexaose + maltopentaose + maltotetraose + maltotriose + maltose + D-glucose [Habib-ur-Rehma 2018]; pullulan + H2O -> maltotriose + maltose [Habib-ur-Rehma 2018]; starch + H2O -> maltohexaose + maltopentaose + maltotetraose + maltotriose + maltose + D-glucose [Habib-ur-Rehma 2018]
Metals and ions in Pyrobaculum calidifontis: Ca2+-independent enzyme [Habib-ur-Rehma 2018]
pH optimum in Pyrobaculum calidifontis: 5.5 [Habib-ur-Rehma 2018]
Temperature optimum in Pyrobaculum calidifontis: 95 °C [Habib-ur-Rehma 2018]
Temperature range in Pyrobaculum calidifontis: 60-110 °C (60°C: about 60% of maximal activity, 110°C: about 90% of maximal activity) [Habib-ur-Rehma 2018]
Cloning in Pyrobaculum calidifontis: expression in Escherichia coli [Habib-ur-Rehma 2018]
Names used in Pyrobaculum calidifontis: Pcal-1616 [Habib-ur-Rehma 2018]

Protein in Avena sativa: oat [Yamada 1981b]
Natural substrates and products in Avena sativa: amylopectin + H2O -> maltooligosaccharides + maltose (branched polysaccharides) [Yamada 1981b]; pullulan + H2O -> maltotriose + ? [Yamada 1981b]
Substrates and products in Avena sativa: amylopectin + H2O -> maltooligosaccharides + maltose [Yamada 1981b]; glycogen beta-limit dextrin + H2O -> maltotriose + maltose + maltosetetraose [Yamada 1981b]
Specific activity in Avena sativa: 16.5-29.8 µmol/min/mg [Yamada 1981b]
Molecular weight in Avena sativa: 85000 Da (gel filtration) [Yamada 1981b]
pH optimum in Avena sativa: 5.6 [Yamada 1981b]
Names used in Avena sativa: pullulanase type II (hydrolyzes (1-6)-alpha-D-glucosidic linkages in pullulan and (1-4)-alpha-linkages in other polysaccharides) [Yamada 1981b]

Protein in Klebsiella oxytoca: studied in [Francetic 2005, Buddelmeijer 2006]
Localisation in Klebsiella oxytoca: extracellular [Francetic 2005]; extracellular (remains cell surface anchored via its fatty acylated N terminus, the subcomplex of the pullulanase secreton is composed of PulM, PulE, PulC, PulD and PulL, green fluorescent protein tagged PulM and PulL reveals that secretion of pullulanase is distributed over the cell surface) [Buddelmeijer 2006]
Source tissue in Klebsiella oxytoca: culture medium (PelBsp-PulA is efficiently secreted into the medium. At least three regions of PulA contain information that influence its secretion, depending on their context) [Francetic 2005]
Post-translational modification in Klebsiella oxytoca: lipoprotein (surface-anchored lipoprotein) [Francetic 2005]
Names used in Klebsiella oxytoca: PelBsp-PulA (a nonacylated variant of PulA made by replacing the lipoprotein signal peptide with the signal peptide of pectate lyase PelB from Erwinia chrysanthemi) [Francetic 2005]; pullulanase secreton components PulM and PulL [Buddelmeijer 2006]; pullulanase [Buddelmeijer 2006]

Protein in Fervidobacterium pennivorans Ven5: Ven5 [Koch 1997, Bertoldo 1999, Lebbink 2000]
Natural substrates and products in Fervidobacterium pennivorans Ven5: amylopectin + H2O -> maltooligosaccharides + maltose (branched polysaccharides) [Koch 1997, Bertoldo 1999]; pullulan + H2O -> maltotriose + ? [Koch 1997, Bertoldo 1999]
Substrates and products in Fervidobacterium pennivorans Ven5: amylopectin + H2O -> maltooligosaccharides + maltose [Koch 1997, Bertoldo 1999]; amylose + H2O -> maltooligosaccharides + maltose [Koch 1997]; soluble starch -> maltotriose + maltose [Koch 1997, Bertoldo 1999]; glycogen + H2O -> maltooligosaccharides + maltose [Bertoldo 1999]

Protein in unnamed organism: Promozyme 200 L purchased from Novo Nordisk, Denmark [Leong 2007]
Substrates and products in unnamed organism: metroxylon sagu + H2O -> debranched starch (native sago starch) [Leong 2007]; pullulan + H2O -> maltotriose + maltose [Leong 2007]
Application in unnamed organism: industry (resistant starch in food is beneficial for human health, a commercial preparation of pullulanase is used to debranch amylopectin of sago starch at subgelatinization temperature and to evaluate the formation of resistant starch) [Leong 2007]
Names used in unnamed organism: Promozyme 200 L (a heat-stable pullulanase, pullulan 6-glucanohydrolase) [Leong 2007]; pullulanase [Leong 2007]; pullulanase type 1 [Leong 2007]

Protein in Thermoanaerobacterium saccharolyticum NTOU1: C5IGQ7 [Lin 2011]
Substrates and products in Thermoanaerobacterium saccharolyticum NTOU1: amylopectin + H2O -> maltotriose + maltose + ? [Lin 2011]; amylose + H2O -> maltotriose + maltose [Lin 2011]; the enzyme cleaves both alpha-1,4- and alpha-1,6-glycosidic linkages in starch, pullulan, amylopectin, and other related oligosaccharides [Lin 2011]; pullulan + H2O -> maltotriose + ? [Lin 2011]; soluble starch + H2O -> maltotriose + maltose [Lin 2011]

Protein in Aureobasidium pullulans: studied in [Moubasher 2010]
Substrates and products in Aureobasidium pullulans: 3 glycogen + H2O -> 4 maltotriose [Moubasher 2010]; pullulan + H2O -> maltotriose + ? [Moubasher 2010]; starch + H2O -> maltotriose + ? [Moubasher 2010]
Subunits in Aureobasidium pullulans: x * 73000, SDS-PAGE [Moubasher 2010]
Molecular weight in Aureobasidium pullulans: 73000 Da (x * 73000, SDS-PAGE) [Moubasher 2010]

Protein in Thermococcus litoralis DSM 5473: studied in [Brown 1993]
Substrates and products in Thermococcus litoralis DSM 5473: 4-nitrophenyl alpha-D-maltoheptaoside + H2O -> 4-nitrophenol + alpha-D-maltoheptaose (hydrolyzed in an exo-fashion) [Brown 1993]; glycogen + H2O -> ? (hydrolyzed slowly. Hydrolyzed in an endo fashion to form a series of oligosaccharides as small as glucose, with the majority of product in the DP4 to DP6 range) [Brown 1993]; hydrolyzes the alpha-1,6 linkage in pullulan, alpha-1,4 linkages in amylose and soluble starch. No activity against maltohexaose or other smaller alpha-1,4-linked oligosaccharides [Brown 1993]; pullulan + H2O -> maltotriose + ? (higher specific activity against pullulan than against starch. Enzyme attacks only the alpha-1,6 linkages in pullulan) [Brown 1993]; starch + H2O -> ? (higher specific activity against pullulan than against starch. Hydrolyzed in an endo fashion to form a series of oligosaccharides as small as glucose, with the majority of product in the DP4 to DP6 range) [Brown 1993]

Protein in Exiguobacterium acetylicum YH5: I3WU34 [Qiao 2015]
Substrates and products in Exiguobacterium acetylicum YH5: amylopectin + H2O -> maltotriose + maltose + maltooligosaccharides (6.0% of the activity with pullulan) [Qiao 2015]; beta-limited dextrin + H2O -> maltotriose + maltose + maltooligosaccharides (19.7% of the activity with pullulan) [Qiao 2015]; glycogen + H2O -> maltotriose + maltose + maltooligosaccharides (6.1% of the activity with pullulan) [Qiao 2015]; no substrates: maltotriose, maltose [Qiao 2015]; pullulan + H2O -> maltotriose + ? (product: complete conversion to maltotriose) [Qiao 2015]

Protein in Thermofilum pendens DSM 2475: Tpen_0210 (A1RWP0) [Li 2018a]
Substrates and products in Thermofilum pendens DSM 2475: amylopectin + H2O -> ? (the enzyme prefers to debranch the DP6-12 side chains of amylopectin at pH 4.5 and 100°C) [Li 2018a]; amylose + H2O -> ? [Li 2018a]; beta-cyclodextrin + H2O -> ? (in the initial stages, the ring-opening reactions of 6-O-glucosyl-beta-cyclodextrin, 6-O-maltosyl-beta-cyclodextrin and the debranching reactions of 6-O-maltooctaosyl-beta-cyclodextrin are firstly catalyzed. In the subsequent reactions, a serial of maltooligosaccharides are produced) [Li 2018a]; pullulan + H2O -> ? [Li 2018a]; starch + H2O -> ? [Li 2018a]

Protein in Oryctolagus cuniculus: studied in [Tabata 1992]
Substrates and products in Oryctolagus cuniculus: 6-O-alpha-maltosyl cyclodextrin + H2O -> glucose + cyclodextrin (similar enzyme) [Tabata 1992]; 6-O-alpha-maltotriosyl cyclomaltoheptaose + H2O -> glucose + cyclodextrin [Tabata 1992]; 6-O-alpha-maltotriosyl cyclomaltohexaose + H2O -> glucose + cyclodextrin (similar enzyme) [Tabata 1992]
Names used in Oryctolagus cuniculus: debranching enzyme (similar enzyme) [Tabata 1992]

Protein in Saccharomyces cerevisiae: studied in [Tabata 1992]
Substrates and products in Saccharomyces cerevisiae: 6-O-alpha-maltosyl cyclodextrin + H2O -> glucose + cyclodextrin (similar enzyme) [Tabata 1992]; 6-O-alpha-maltotriosyl cyclomaltoheptaose + H2O -> glucose + cyclodextrin (similar enzyme) [Tabata 1992]; 6-O-alpha-maltotriosyl cyclomaltohexaose + H2O -> glucose + cyclodextrin (similar enzyme) [Tabata 1992]
Names used in Saccharomyces cerevisiae: debranching enzyme (similar enzyme) [Tabata 1992]

Protein in Spinacia oleracea: spinach [Schindler 2001]
Activators (+) in Spinacia oleracea: glutathione-SH (1-10 mM, increase of activity by 100%) [Schindler 2001]
pH optimum in Spinacia oleracea: 5.6 (in absence of glutathione) [Schindler 2001]; 6 (in presence of 1 mM glutathione) [Schindler 2001]
pI in Spinacia oleracea: enzyme has seven isomeric forms to be distinguished by their isoelectric points [Schindler 2001]

Protein in Sulfolobus acidocaldarius DSM 639: Saci_1162 (Q4J9M2) [Choi KH 2015]
Substrates and products in Sulfolobus acidocaldarius DSM 639: amylopectin + H2O -> D-glucose + maltose + maltotriose (the enzyme can degrade both the alpha-1,4 and alpha-1,6-linkages of alpha-glucans) [Choi KH 2015]; glycogen + H2O -> ? (the enzyme can degrade both alpha-1,4 and alpha-1,6-linkages of alpha-glucan) [Choi KH 2015]; the enzyme can degrade both alpha-1,4 and alpha-1,6-linkages of alpha-glucan [Choi KH 2015]; starch + H2O -> D-glucose + maltose + maltotriose (the enzyme can degrade both the alpha-1,4 and alpha-1,6-linkages of alpha-glucans) [Choi KH 2015]

Protein in Anoxybacillus ayderensis: studied in [Kahar 2017]
Substrates and products in Anoxybacillus ayderensis: pullulan + H2O -> maltotriose + ? (soluble enzyme is highly reactive towards pullulan but was unable to degrade short branches in starch) [Kahar 2017]; starch + H2O -> maltotriose + oligosaccharides (following immobilization through covalent attachment to three epoxides (ReliZyme EP403/M, ImmobeadIB-150P, and Immobead IB-150A) and an amino-epoxide (ReliZyme HFA403/M), all PulASK derivatives are active on both short and long branches in starch producing reducing sugars (predominantly maltotriose) and oligosaccharides (chain lenght G8 and higher), respectively, a feature that is absent in the free enzyme. Individual or coimmobilization causes changes in the product specificity, presumably due to changes in the enzyme binding pocket caused by the influence of carrier surface properties (hydrophobicor hydrophilic) and the lengths of the spacer arms) [Kahar 2017]
Cloning in Anoxybacillus ayderensis: expression in Escherichia coli BL21(DE3) [Kahar 2017]
Names used in Anoxybacillus ayderensis: PulASK [Kahar 2017]

Protein in Geobacillus thermocatenulatus DSMZ730: A0A1V0FWX7 [Li 2018c]
Substrates and products in Geobacillus thermocatenulatus DSMZ730: amylopectin + H2O -> ? (the enzyme specifically attacks alpha-1,6-linkages of branched oligosaccharides) [Li 2018c]; the enzyme has no activity toward alpha-1,4-glycosidic linkages [Li 2018c]; pullulan + H2O -> maltotriose + ? [Li 2018c]; soluble starch + H2O -> ? (the enzyme specifically attacks alpha-1,6-linkages of branched oligosaccharides) [Li 2018c]

Protein in Shewanella frigidimarina: A0A0D6DSV5 [Elleuche 2017]
Variants in Shewanella frigidimarina: parallel N- and C-terminal truncations facilitate purification. Catalytic properties of truncation construct Pul13A-N1/C1 are not impaired [Elleuche 2017]
Purification in Shewanella frigidimarina: parallel N- and C-terminal truncations facilitate purification [Elleuche 2017]
Application in Shewanella frigidimarina: industry (truncation construct with parallel N- and C-terminal truncations facilitate purification and analysis. Thus the truncation construct may be superior for industrial applications over the full-length pullulanase) [Elleuche 2017]
Names used in Shewanella frigidimarina: Pul13A [Elleuche 2017]

References:
[Smith 1989] Smith, K.A.; Salyers, A.A. Cell-associated pullulanase from Bacteroides thetaiotaomicron: cloning, characterization, and insertional mutagenesis to determine role in pullulan utilization (1989), J. Bacteriol., 171, 2116-2123.
[Koch 1987] Koch, R.; Zablowski, P.; Antranikian, G. Highly active and thermostable amylases and pullulanases from various anaerobic thermophiles (1987), Appl. Microbiol. Biotechnol., 27, 192-198.
[Plant 1987] Plant, A.R.; Clemens, R.M.; Daniel, R.M.; Morgan, H.W. Purification and preliminary characterization of an extracellular pullulanase from Thermoanaerobium Tok6-B1 (1987), Appl. Microbiol. Biotechnol., 26, 427-433.
[Masuda 1987] Masuda, H.; Takahashi, T.; Sugawara, S. Purification and properties of starch hydrolyzing enzymes in mature roots of sugar beets (1987), Plant Physiol., 84, 361-365.
[Plant 1986] Plant, A.R.; Morgan, H.W.; Daniel, R.M. A highly stable pullulanase from Thermus aquaticus YT-1 (1986), Enzyme Microb. Technol., 8, 668-672.
[Yamada 1981b] Yamada, J. Purification of oat debranching enzyme and occurence of inactive debranching enzyme in cereals (1981), Agric. Biol. Chem., 45, 1013-1015.
[Adams 1977] Adams, K.R.; Priest, F.G. Extracellular pullulanase synthesis in Bacillus macerans (1977), FEMS Microbiol. Lett., 1, 269-273.
[Tabata 1992] Tabata, S.; Hizukuri, S. Properties of yeast debranching enzyme and its specificity toward branched cyclodextrins (1992), Eur. J. Biochem., 206, 345-348.
[Koch 1997] Koch, R.; Canganella, F.; Hippe, H.; Jahnke, K.D.; Antranikian, G. Purification and properties of a thermostable pullulanase from a newly isolated thermophilic anaerobic bacterium Fervidobacterium pennavorans Ven5 (1997), Appl. Environ. Microbiol., 63, 1088-1094.
[Bertoldo 1999] Bertoldo, C.; Duffner, F.; Jorgensen, P.L.; Antranikian, G. Pullulanase type I from Fervidobacterium pennavorans Ven5: cloning, sequencing, and expression of the gene and biochemical characterization of the recombinant enzyme (1999), Appl. Environ. Microbiol., 65, 2084-2091.
[Lebbink 2000] Lebbink, J.H.; Bertoldo, C.; Tibbelin, G.; Andersen, J.T.; Duffner, F.; Antranikian, G.; Ladenstein, R. Crystallization and preliminary X-ray crystallographic studies of the thermoactive pullulanase type I, hydrolyzing alpha-1,6 glycosidic linkages, from Fervidobacterium pennivorans Ven5 (2000), Acta Crystallogr. Sect. D, 56, 1470-1472.
[Bertoldo 2004] Bertoldo, C.; Armbrecht, M.; Becker, F.; Schafer, T.; Antranikian, G.; Liebl, W. Cloning, sequencing, and characterization of a heat- and alkali-stable type I pullulanase from Anaerobranca gottschalkii (2004), Appl. Environ. Microbiol., 70, 3407-3416.
[Schindler 2001] Schindler, I.; Renz, A.; Schmid, F.X.; Beck, E. Activation of spinach pullulanase by reduction results in a decrease in the number of isomeric forms (2001), Biochim. Biophys. Acta, 1548, 175-186.
[Francetic 2005] Francetic, O.; Pugsley, A.P. Towards the identification of type II secretion signals in a nonacylated variant of pullulanase from Klebsiella oxytoca (2005), J. bacteriol., 187, 7045-7055.
[Buddelmeijer 2006] Buddelmeijer, N.; Francetic, O.; Pugsley, A.P. Green fluorescent chimeras indicate nonpolar localization of pullulanase secreton components PulL and PulM (2006), J. Bacteriol., 188, 2928-2935.
[Leong 2007] Leong, Y.H.; Karim, A.A.; Norziah, M.H. Effect of pullulanase debranching of sago (Metroxylon sagu) starch at subgelatinization temperature on the yield of resistant starch (2007), Starch Staerke, 59, 21-32.
[Dumbrepatil 2010] Dumbrepatil, A.B.; Choi, J.H.; Park, J.T.; Kim, M.J.; Kim, T.J.; Woo, E.J.; Park, K.H. Structural features of the Nostoc punctiforme debranching enzyme reveal the basis of its mechanism and substrate specificity (2010), Proteins, 78, 348-356.
[Lin 2011] Lin, F.P.; Ma, H.Y.; Lin, H.J.; Liu, S.M.; Tzou, W.S. Biochemical characterization of two truncated forms of amylopullulanase from Thermoanaerobacterium saccharolyticum NTOU1 to identify its enzymatically active region (2011), Appl. Biochem. Biotechnol., 165, 1047-1056.
[Moubasher 2010] Moubasher, H.; Wahsh, S.; El-Kassem, N. Purification of pullulanase from Aureobasidium pullulans (2010), Microbiology, 79, 759-766.
[Wasko 2011] Wasko, A.; Polak-Berecka, M.; Targonski, Z. Purification and characterization of pullulanase from Lactococcus lactis (2011), Prep. Biochem. Biotechnol., 41, 252-261.
[Brown 1993] Brown, S.H.; Kelly, R.M. Characterization of amylolytic enzymes, having both alpha-1,4 and alpha-1,6 hydrolytic activity, from the thermophilic archaea Pyrococcus furiosus and Thermococcus litoralis (1993), Appl. Environ. Microbiol., 59, 2614-2621.
[Choi KH 2015] Choi KH, Cha J. Membrane-bound amylopullulanase is essential for starch metabolism of Sulfolobus acidocaldarius DSM639 (2015), Extremophiles, 19, 909-920.
[Qiao 2015] Qiao, Y.; Peng, Q.; Yan, J.; Wang, H.; Ding, H.; Shi, B. Gene cloning and enzymatic characterization of alkali-tolerant type I pullulanase from Exiguobacterium acetylicum (2015), Lett. Appl. Microbiol., 60, 52-59.
[Li 2018a] Li, X.; Zhao, J.; Fu, J.; Pan, Y.; Li, D. Sequence analysis and biochemical properties of an acidophilic and hyperthermophilic amylopullulanase from Thermofilum pendens (2018), Int. J. Biol. Macromol., 114, 235-243 .
[Alagoez 2016] Alagoez, D.; Yildirim, D.; Guevenmez, H.K.; Sihay, D.; Tuekel, S.S. Covalent immobilization and characterization of a novel pullulanase from Fontibacillus sp. strain DSHK 107 onto Florisil and nano-silica for pullulan hydrolysis (2016), Appl. Biochem. Biotechnol., 179, 1262-1274 .
[Kahar 2017] Kahar, U.M.; Chan, K.G.; Sani, M.H.; Mohd Noh, N.I.; Goh, K.M. Effects of single and co-immobilization on the product specificity of type I pullulanase from Anoxybacillus sp. SK3-4 (2017), Int. J. Biol. Macromol., 104, 322-332 .
[Li 2018c] Li, L.; Dong, F.; Lin, L.; He, D.; Wei, W.; Wei, D. N-Terminal domain truncation and domain insertion-based engineering of a novel thermostable type I pullulanase from Geobacillus thermocatenulatus (2018), J. Agric. Food Chem., 66, 10788-10798 .
[Habib-ur-Rehma 2018] Habib-ur-Rehma, H.; Siddiqui, M.; Qayyum, A.; Bano, A.; Rashid, N. Gene expression in Escherichia coli and purification of recombinant type II pullulanase from a hyperthermophilic archaeon, Pyrobaculum calidifontis (2018), Pak. J. Zool., 50, 1381-1386 .
[Elleuche 2017] Elleuche, S.; Krull, A.; Lorenz, U.; Antranikian, G. Parallel N- and C-terminal truncations facilitate purification and analysis of a 155-kDa cold-adapted type-I pullulanase (2017), Protein J., 36, 56-63 .